A KEGG ortholog group

The ortholog described above: ATPase expression protein 1, mitochondrial
KEGG ortholog K17671
Symbol: AEP1

Genes in model organisms:
Saccharomyces cerevisiae (budding yeast): AEP1
